DEGs associated with TNF signaling pathway at different time points after cerebral ischemia
Temporal Gene Expression Profiles after Focal Cerebral Ischemia in Mice. Chengjie Zhang, et al. Aging Dis. 2018 Apr;9(2):249-261. PMC5963346, F3

The DEGs associated with TNF signaling pathway at different time points after cerebral ischemia. The upregulated genes are boxed in red and the down-regulated genes in blue. Arrows indicate the time points of up-regulated genes (red) and down-regulated genes (blue).

Automatic matches of the figure's words to Homo sapiens gene names (unchecked): TNF, CASP3, MAG, MLKL
